Pathway figure: In Sickness and in Health: The Oxygen Reactive Species and the Bone
Paper: In Sickness and in Health: The Oxygen Reactive Species and the Bone. Joana Reis, et al. Front Bioeng Biotechnol. 2021;9:745911. PMC8650620, F2
Automatic matches of the figure's words to Homo sapiens gene names (unchecked): PTH, NOX4, NOX1, CTNNB1, RUNX2
Automatic matches of the figure's words to Mus musculus gene names (unchecked): Pth, Nox4, Nox1, Ctnnb1, Runx2

Caption: Main cellular populations in bone, role and NADPH oxidases isoforms expressed, paramount for ROS-mediated differentiation, activity and fate of osteoblasts and osteoclasts. Under mechanical loading, Nox2 is activated in osteocytes, producing ROS and leading to ROS-mediated decrease in sclerostin and activation of the Wnt/β-catenin pathway. Bone marrow macrophages express Nox2. During RANKL-induced osteoclast differentiation, Nox2 is suppressed and Nox4 is upregulated by RANKL. Overexpression of Nox4 increases adipogenesis and not osteogenesis. Osteogenic differentiation involves parathormone (PTH) and Wnt signalling pathways. Nox1 and Nox2 are inducible and thought to have a role in osteoblast proliferation and differentiation. Osteoprotegerin expression is induced by physiological mechanical stimulation and inhibits osteoclasteogenesis. Nox4 synthetizes H2O2 and drives cell differentiation. Insert: bone cell regulation and mechanotransduction involves several ROS-sensitive pathways.
